GMP biosynthesis in Ehrlichia canis (strain Jake)

Class: Purine metabolism

Sub-pathway: GMP from XMP (L-Gln route)
Step 1 of 1: GMP synthase [glutamine-hydrolyzing], gene guaA (Ecaj_0074), UniProt Q3YT30, EC 6.3.5.2
  XMP + L-glutamine + ATP + H2O = GMP + L-glutamate + AMP + diphosphate + 2 H(+) [RHEA:11680]
  Evidence for the pathway: by sequence model
